POU2F2: pathway-derived functional interactions
Reactome functional interaction network. Organism: Homo sapiens.

- POU2F2 acts on [catalysis, same complex, shared input] ELL, ELL2, ELL3, ICE1, ICE2, INTS1, INTS10, INTS11, INTS12, INTS13, INTS14, INTS2, INTS3, INTS4, INTS5, INTS6, INTS7, INTS8, INTS9, NABP1, NABP2, ZC3H8.
- POU2F2 acts on [expression control, same complex, shared input] CCNK, GTF2B, POLR2A.
- POU2F2 acts on [expression control] ADIRF, APP, ASCL1, ATF4, BCLAF1, BTG1, CCR5, CCR7, CD22, CD74, CD79A, CD79B, CHD6, CIITA, DDX17, DEAF1, DMRT2, E2F3, EBI3, EGR2, EHF, EIF4A1, ERCC2, ETS1, FUS, GATA3, GFI1, GPR183, GRHL2, GRHL3, GSC, GSDME, H1-2, H1-3, H1-4, HLA-DOB, HLA-DQB1, HLA-DRA, HLA-DRB1, IL2, IL4, IL4I1, IL5, IRF2, IRX4, ITGAX, IVL, JUNB, JUP, KLF1, KLF6, LGALS9, LILRB1, LITAF, LY86, MS4A1, MS4A2, MYC, NCOA3, NOD2, NPNT, PFN1, PLCG2, POU2AF1, PTMA, RECQL5, RHOH, RUNX3, SGPP1, SP140, SPIB, SRCAP, STAT1, TAF12, TET2, TFCP2L1, TLR6, TLR7, UBC, VIP, VPS72, WWOX, YAP1, ZBTB4, ZMIZ2, ZNF750, ZNF823.
- POU2F2 acts on and is acted on by [expression control] EGR1, IRF4, SPI1, STAT3.
- POU2F2 is acted on by [activation, expression control] NFKB1.
- POU2F2 is acted on by [activation] PCF11, RELA, SSU72, SUPT4H1, SUPT5H.
- POU2F2 is acted on by [expression control, same complex, shared input] SP1.
- POU2F2 is acted on by [expression control] BCL11A, BCL3, E2F6, EBF1, EP300, GABPA, JUND, MAX, MEF2A, PAX5, PBX3, RAD21, TCF12, USF2, ZEB1.
- POU2F2 is functionally linked, without direction, to [same complex, shared input] CCNT1, CCNT2, CDK7, CDK9, GTF2A1, GTF2A2, GTF2E1, GTF2E2, GTF2F1, GTF2F2, NCBP1, NCBP2, PHAX, POLR2B, POLR2C, POLR2D, POLR2E, POLR2F, POLR2G, POLR2H, POLR2I, POLR2J, POLR2K, POLR2L, RPAP2, RPRD1A, RPRD1B, RPRD2, SNAPC1, SNAPC2, SNAPC3, SNAPC4, SNAPC5, SRRT, TAF11, TAF13, TAF5, TAF6, TAF8, TAF9, TBP, ZNF143.
- POU2F2 is functionally linked, without direction, to [shared input] BCL2A1.